# uroporphyrinogen decarboxylase
KEGG ortholog K01599
Symbol: hemE, UROD
EC: 4.1.1.37

## Reactions catalysed
- Uroporphyrinogen III <=> Coproporphyrinogen III + 4 CO2 (R03197)
- Uroporphyrinogen I <=> Coproporphyrinogen I + 4 CO2 (R04972)

## Pathways
- Porphyrin metabolism (map00860)
- Metabolic pathways (map01100)
- Biosynthesis of secondary metabolites (map01110)
- Biosynthesis of cofactors (map01240)

## Modules
- Heme biosynthesis, plants and bacteria, glutamate => heme (M00121)
- Heme biosynthesis, animals and fungi, glycine => heme (M00868)
- Heme biosynthesis, bacteria, glutamyl-tRNA => coproporphyrin III => heme (M00926)

## Diseases
- Erythropoietic porphyria (H00201)
- Hepatic porphyria (H00202)
- Porphyria (H01763)

## Functional classification
- Enzymes > 4. Lyases > 4.1  Carbon-carbon lyases > 4.1.1  Carboxy-lyases > 4.1.1.37  uroporphyrinogen decarboxylase

## Genes in model organisms
- Homo sapiens (human): UROD
- Mus musculus (house mouse): Urod
- Drosophila melanogaster (fruit fly): Urod
- Saccharomyces cerevisiae (budding yeast): HEM12
- Arabidopsis thaliana (thale cress): HEME2, HEME1
- Escherichia coli K-12 MG1655: hemE
- Bacillus subtilis subsp. subtilis 168: hemE
- Rattus norvegicus (rat): Urod
- Danio rerio (zebrafish): urod
- Schizosaccharomyces pombe (fission yeast): hem12
- Oryza sativa japonica (Japanese rice): OsJ_02650, OsJ_10762
- Mycobacterium tuberculosis H37Rv: hemE
- Pseudomonas aeruginosa PAO1: hemE
- Synechocystis sp. PCC 6803: hemE

## Cross-references
- COG: COG0407
- GO: 0004853

## References
- Johansson P and Hederstedt L. Organization of genes for tetrapyrrole biosynthesis in gram--positive bacteria. Microbiology 145 ( Pt 3):529-38 (1999) doi:10.1099/13500872-145-3-529
- Hansson M and Hederstedt L. Cloning and characterization of the Bacillus subtilis hemEHY gene cluster, which encodes protoheme IX biosynthetic enzymes. J Bacteriol 174:8081-93 (1992) PMID:1459957
- Romeo PH et al. Molecular cloning and nucleotide sequence of a complete human uroporphyrinogen decarboxylase cDNA. J Biol Chem 261:9825-31 (1986) PMID:3015909
